superpathway of trichothecene biosynthesis

32 reactions in ModelSEED biochemistry, ordered through shared intermediates.

1. trans,trans-farnesyl-diphosphate diphosphate-lyase (cyclizing, trichodiene-forming) (rxn01657): Farnesyldiphosphate => PPi + Trichodiene. EC 4.2.3.6
2. unnamed reaction (rxn42211): O2 + Trichodiene + Reduced flavin <=> H2O + H+ + Flavin + 2-hydroxy trichodiene
3. unnamed reaction (rxn48495): O2 + Reduced flavin + 2-hydroxy trichodiene <=> H2O + H+ + Flavin + 12,13-epoxy-9,10-trichoene-2-ol
4. 12,13-epoxi-9,10-trichoene-2-ol 11-hydroxylase (rxn41706): O2 + Reduced flavin + 12,13-epoxy-9,10-trichoene-2-ol <=> H2O + H+ + Flavin + isotrichodiol. EC 1.14.4.-
5. unnamed reaction (rxn44023): isotrichodiol <=> H2O + 12,13-epoxytrichothec-9-ene
6. unnamed reaction (rxn41721): O2 + Reduced flavin + 12,13-epoxytrichothec-9-ene <=> H2O + H+ + Flavin + 12,13-epoxy-trichothec-9-en-4beta-ol
7. trichdermol acetyltransferase (rxn43951): Acetyl-CoA + 12,13-epoxy-trichothec-9-en-4beta-ol <=> CoA + 12,13-epoxytrichothec-9-en-4-ol acetate
8. unnamed reaction (rxn40573): trichotriol => 2 H2O + 3-hydroxytrichothecene
9. isotrichodermol acetyltransferase (rxn42892): Acetyl-CoA + 3-hydroxytrichothecene <=> CoA + isotrichodermin
10. unnamed reaction (rxn41739): O2 + Reduced flavin + isotrichodermin <=> H2O + H+ + Flavin + 15-O-deacetylcalonectrin
11. unnamed reaction (rxn44009): Acetyl-CoA + 15-O-deacetylcalonectrin <=> CoA + calonectrin
12. unnamed reaction (rxn46301): O2 + Reduced flavin + calonectrin <=> H2O + H+ + Flavin + 3,15-diacetoxyscirpenol
13. 3,15-diacetoxyscirpenol acetyltransferase (rxn48471): Acetyl-CoA + 3,15-diacetoxyscirpenol <=> CoA + 3,4,15-triacetoxyscirpenol
14. unnamed reaction (rxn43534): 2 O2 + 2 Reduced flavin + 3,4,15-triacetoxyscirpenol <=> 2 H2O + 2 H+ + 2 Flavin + 7,8-dihydroxy-3,4,15-triacetoxyscirpenol
15. unnamed reaction (rxn46005): 7,8-dihydroxy-3,4,15-triacetoxyscirpenol <=> 2 H+ + 3,4,15-triacetyl-nivalenol
16. 3,4,15-triacetylnivalenol 3-esterase (rxn40513): H2O + 3,4,15-triacetyl-nivalenol <=> Acetate + H+ + 4,15-diacetylnivalenol. EC 3.1.1.-
17. 4,15-diacetylnivalenol 15-esterase (rxn47386): H2O + 4,15-diacetylnivalenol <=> Acetate + H+ + 4-acetylnivalenol
18. unnamed reaction (rxn45136): 4-acetylnivalenol <=> nivalenol
19. unnamed reaction (rxn48482): trichotriol => H2O + isotrichotriol. dG'0 -13.5 +/- 0.7 kcal/mol (eQuilibrator)
20. 3,15-acetyldeoxynivalenol 3-esterase (rxn41122): H2O + 3,15-acetyl-deoxynivalenol <=> Acetate + H+ + 15-ADON
21. 3-acetyl T-2 toxin esterase (rxn42489): H2O + 3-acetyl T-2 <=> Acetate + H+ + 3'-hydroxy T-2
22. 3,15-diacetylnivalenol acetyltransferase (rxn42845): Acetyl-CoA + 3,15-diacetyl-nivalenol <=> CoA + 3,4,15-triacetyl-nivalenol
23. 3,15-acetyldeoxynivalenol 4-hydroxylase (rxn43651): O2 + Reduced flavin + 3,15-acetyl-deoxynivalenol <=> H2O + H+ + Flavin + 3,15-diacetyl-nivalenol
24. 3,15-acetyldeoxynivalenol 15-esterase (rxn44352): H2O + 3,15-acetyl-deoxynivalenol <=> Acetate + H+ + 3-ADON
25. unnamed reaction (rxn47934): 3-ADON <=> DON
26. unnamed reaction (rxn44761): DON => 15-ADON
27. 3-acetylneosolaniol acyltransferase (rxn45337): Isovaleryl-CoA + 3-acetylneosolaniol <=> CoA + 3-acetyl T-2
28. trichodermin acyltransferase (rxn45733): 12,13-epoxy-trichothec-9-en-4beta-ol + 2,4,6 octatrienedioyl-CoA <=> CoA + harzianum A
29. unnamed reaction (rxn46041): 7,8-dihydroxycalonectrin <=> 2 H+ + 3,15-acetyl-deoxynivalenol
30. unnamed reaction (rxn46306): O2 + Reduced flavin + isotrichodiol <=> H2O + H+ + Flavin + isotrichotriol
31. unnamed reaction (rxn47546): O2 + Reduced flavin + 3,4,15-triacetoxyscirpenol <=> H2O + H+ + Flavin + 3-acetylneosolaniol
32. calonectin 7,8-hydroxylase (rxn48334): 2 O2 + 2 Reduced flavin + calonectrin <=> 2 H2O + 2 H+ + 2 Flavin + 7,8-dihydroxycalonectrin

Classes: Sesquiterpenoid Biosynthesis; Terpenoid Biosynthesis; Secondary Metabolite Biosynthesis

Contains: calonectrin biosynthesis; deoxynivalenol biosynthesis; harzianum A and trichodermin biosynthesis; nivalenol biosynthesis; T-2 toxin biosynthesis